Curated chemical-gene interactions, Comparative Toxicogenomics Database
Organism: Homo sapiens

Interactions in context:
- the compound promotes the reaction [Tetrachlorodibenzodioxin results in increased expression of CYP1A1 mRNA] (PMID 31621310)
- the compound promotes the reaction [biochanin A results in increased expression of CYP1B1 mRNA] (PMID 31621310)
- the compound promotes the reaction [Tetrachlorodibenzodioxin results in increased expression of CYP1B1 mRNA] (PMID 31621310)
- the compound promotes the reaction [Tetrachlorodibenzodioxin results in increased expression of UGT1A1 mRNA] (PMID 31621310)

Compound: sodium propionate (MeSH C514135)
